Reduced levels of BDNF leads to Aberrant, Dendritic morphology
Key event relationship 348, AOP-Wiki
Upstream event: Reduced levels of BDNF
Downstream event: Aberrant, Dendritic morphology

Part of:
- Chronic binding of antagonist to N-methyl-D-aspartate receptors (NMDARs) during brain development induces impairment of learning and memory abilities (AOP 13)

Description:
The dendritically synthesized BDNF when secreted activates tyrosine kinase B (TrkB) receptors that induce the synthesis of a number of proteins involved in the development of proper dendritic spine morphology.

Biological plausibility:
After activation of tyrosine kinase B (TrkB) receptors by BDNF proteins such as Arc, Homer2, LIMK1 (Kang and Schuman, 1996, Schratt et al., 2004 and Yin et al., 2002) that are known to promote actin polymerization and consequently enlargement of spine heads (Sala et al., 2001) are released. Recently, it has been shown that BDNF promotes dendritic spine formation by interacting with Wnt signaling. Indeed, Wnt signaling inhibition in cultured cortical neurons caused disruption in dendritic spine development, reduction in dendritic arbor size and complexity and blockage of BDNF-induced dendritic spine formation and maturation (Hiester et al., 2013).
In addition, it has been shown that the inhibition of BDNF synthesis reduces the size of spine heads and impairs LTP (An et al., 2008; Waterhouse and Xu, 2009). BDNF has been characterized as a critical factor in promoting dendritic morphogenesis in various types of neurons (reviewed in Jan and Jan, 2010; Park and Poo, 2013).
BDNF that is synthesised in dendrites is known to regulate the morphology of spines (Tyler and Pozzo-Miller, 2003; An et al., 2008). For example, spines in the absence of spontaneous electrical activity are significantly smaller than normal (Harvey et al., 2008). On the other hand, simultaneous electrical activity and glutamate release increase the size of the spine head, which has been shown to be dependent on BDNF (Tanaka et al., 2008).
Mice harboring the Val66Met mutation of Bdnf gene show dendritic arborization defects in the hippocampus. Interestingly, human subjects with the Val66Met SNP demonstrate similar anatomical features (reviewed in Cohen and Greenberg, 2008).
More targeted studies have shown that, within the physiological range of expression, dendritic spine density is tightly regulated by BDNF in the dentate gyrus but not in CA1 pyramidal cells (Alexis and Stranahan, 2011).

Empirical evidence:
Include consideration of temporal concordance here
Exposure of rat hippocampal neurons in culture to BDNF causes increase in cypin mRNA and protein levels, which is a known guanine deaminase that activates dendritic arborisation. This increase of cypin induced by BDNF appears after 72 h but not at earlier time points (Kwon et al., 2011), meaning that BDNF has to act first in order to stimulate dendritic arbor formation.
Pb2+: The first hint for involvement of Pb2+ in dendritic morphology was described by Alfano and Petit. 1982. They have demonstrated reduction in the length of dendritic processes and the number of dendritic branches in hippocampal dentate granule cells after developmental Pb2+ exposure of Long-Evans hooded rat pups (Alfano and Petit, 1982). More recently, it has been shown that the chronic exposure of rats to environmentally relevant levels (Pb2+ blood levels 25.8 ± 1.28 μg/dL) during early life alters cell morphology in the dentate gyrus as immature granule cells immunolabeled with doublecortin display aberrant dendritic morphology (Verina et al., 2007).
Exposure of rats to Pb2+ that initiated at embryonic phase and terminated at PND 21 have revealed that at PND 14 (Pb2+ concentration in the hippocampus 0.249±0.06 µg/g) and PND 21 (Pb2+ concentration in the hippocampus 0.471±0.11 µg/g) the number of dendritic spine on hippocampal CA1 area decreases by 32.83% and 24.11%, respectively (Hu et al., 2014).
The length-density of the doublecortin-positive apical dendrites in the outer portion of the dentate gyrus molecular layer has been found significantly decreased up to 36% in chronically exposed rats to environmentally relevant levels of Pb2+ (Pb2+ blood levels 25.8 ± 1.28 μg/dL) (Verina et al., 2007). In another in vivo study, lower blood levels of Pb2+ (10 ± 1.28 μg/dL) in similar age of rats has led to significant decrease of BDNF concentration (pg/mg protein) that is 39% in forebrain cortex and 29% in hippocampus (Baranowska-Bosiacka et al., 2013).
In cultured rat hippocampal neurons, low levels of Pb2+ (0.1 and 1 µM) cause reduction of dendritic spine density in a dose-dependent manner (Hu et al., 2014). In a similar in vitro model, exposure to 1 μM Pb2+ for 5 days during the period of synaptogenesis (DIV7–DIV12), significantly reduces proBDNF protein and extracellular levels of mBDNF (Neal et al., 2010).
When mouse embryonic stem cells are differentiated into neurons, exposure to lead (II) acetate causes reduction in the percentage of microtubule-associated protein 2 (MAP-2)-positive cells and in the mRNA levels of MAP-2 in a dose-dependent manner (Baek et al., 2011). Similar effects were found in dissociated cells derived from neuro-spheres generated from neural stem cells (NSCs) originating from E15 rat cortex (CX), striatum (ST) or ventral mesencephalon (VM) exposed for 7 days to lead acetate (Huang and Schneider, 2004). More specifically, lead exposure (0.1–10 μM) decreases MAP-2-positive cells of ST and VM-derived NSCs, whereas there is no effect in CX-derived NSCs. VM-derived NSCs have the greatest sensitivity to the inhibitory effects of lead exposure causing 25% decrease in MAP-2-positive cells at 0.1 μM and almost 50% at 10 μM (Huang and Schneider, 2004).
Stressor | Experimental Model | Tested concentrations | Exposure route | Exposure duration | Release of BDNF, Reduced (KE up) (measurements, quantitative if available) | Dendritic morphology, Aberrant (KE down) (measurements, quantitative if available) | References
Lead | SD rats | SD rat dams were given drinking distilled water and lead water (250 ppm lead acetate in distilled water, 30 ml/day). The lead-exposed pups acquired lead via milk of dams during lactation period. In vivo experiments were carried out at the age of 14 and 21 days. PND 14 (Pb2+ concentration in the hippocampus 0.249±0.06 µg/g) and PND 21 (Pb2+ concentration in the hippocampus 0.471±0.11 µg/g) | in utero and per os | Exposure of rats to Pb2+ that initiated at embryonic phase and terminated at PND 14 and 21 | | Dendritic spine on hippocampal CA1 area decreases by 32.83% (PND 14) and 24.11% (PND 21) | Hu et al., 2014
Lead | Long-Evans rats | Female rats (225–250 g) were fed 0 or 1500-ppm Pb2+ acetate (Pb2+ blood levels 25.8 ± 1.28 µg/dL) | in utero and per os | Feeding of the Pb2+-containing and control diets was initiated 10 days before breeding females to untreated Long-Evans male rats. Dams were maintained on their respective diets during gestation and lactation. Litters were culled to 10 animals one day after birth and weaned at postnatal day (PN) 21 at which time they were fed the same diet as their corresponding mother | | The length-density of the doublecortin-positive apical dendrites in the outer portion of the dentate gyrus molecular layer has been found significantly decreased up to 36% in chronically exposed rats | Verina et al., 2007
Lead | Wistar rats | Pregnant females received 0.1% lead acetate (PbAc) and led to blood levels of Pb2+ (10 ± 1.28 µg/dL) in pups | in utero and per os | Offspring (males and females) stayed with their mothers and were fed by them. During the feeding of pups, mothers from the experimental group were still receiving PbAc in drinking water ad libitum. Pups were weaned at postnatal day 21 (PND 21) and received only distilled water ad libitum until PND 28. | Decrease of BDNF concentration (pg/mg protein) that is 39% in forebrain cortex and 29% in hippocampus | | Baranowska-Bosiacka et al., 2013
Lead | Primary hippocampal cultures were prepared from brains of SD rats at postnatal day 0 (P0) | 0.1 µM and 1 µM | | Exposure from DIV7 to DIV12 | | The dendritic spine density was significantly decreased about 25.84% and 42.70%, compared to the control group | Hu et al., 2014
Lead | Primary hippocampal cultures obtained from E18 Sprague-Dawley rat pups | 1µM | | Exposure from DIV7 to DIV12 | Pb2+ exposure during synaptogenesis reduces cellular levels of proBDNF protein by 40% and reduces the amount of BDNF found in the neuron culture medium determined by ELISA by almost 30% | | Neal et al., 2010
Lead | Primary hippocampal cultures obtained from E18 Sprague-Dawley rat pups | 1 and 2µM | | Exposure from DIV7 to DIV12 | Quantitative real-time PCR of BDNF exon I, II, IV, and IX showed a significant effect of Pb2+ exposure on exons IV and IX transcripts with no effects on exons I and II (2 fold reduction compared to controls. Found significant reductions in dendritic proBDNF levels that were apparent throughout the length of the dendrites. Western blots confirmed that whole-cell proBDNF protein levels were significantly decreased after exposure to 1 and 2µM Pb2+ by 20 and 25%, respectively. In addition, extracellular levels of BDNF measured by ELISA were also significantly reduced by Pb2+ after exposure to 1 and 2µM Pb2+ by 40 and 60%, respectively. | | Stansfield et al., 2012
Lead | Neural stem cells (NSCs) originating from E15 rat cortex (CX), striatum (ST) or ventral mesencephalon (VM). | 0.1–10 µM | | Neuro-spheres generated from NSCs originating in different brain regions were primed with lead acetate for 3 days and then dissociated into single cells and plated on poly-d-ornithine pre-coated chamber slides. Cells were allowed to grow in differentiation medium for 7 days with or without addition of lead acetate. | | Lead exposure (0.1–10 µM) had no significant effect on MAP2 levels in CX-derived NSCs. Lead exposure decreased MAP-2-positive cells of ST and VM-derived NSCs at concentrations of 0.1–10 µM. VM-derived NSCs had the greatest sensitivity to the inhibitory effects of lead exposure causing 25% decrease in MAP-2-positive cells at 0.1 µM and almost 50% at 10 µM. | Huang and Schneider, 2004
Lead | D3 mouse ES (ES-D3) cells and 3T3 mouse embryonic fibroblast cells | 0.3 to 30 µg/mL | | Lead (II) acetate was applied to ES cells during neuronal differentiation | | The number of MAP-2-positive cells decreased when more than 0.3 µg/mL of lead (II) acetate was applied and no MAP-2-positive cells were found when more than 30 µg/mL of lead (II) acetate was applied. Flow cytometry analysis of MAP-2-positive cells and real-time PCR analysis of MAP2 mRNA were performed to confirm the ID50 of neuronal differentiation in the presence of 0.3 to 30 µg/mL of lead (II) acetate. The ID50 value of lead (II) acetate as determined by flow cytometry was 12.75 . The ID50 of lead (II) acetate as determined by real-time PCR analysis was 5.09 µg/mL | Beak et al., 2011

Uncertainties and inconsistencies:
Various molecular mechanisms have been identified as regulators of dendritic arborisation patterns and dendtitic spine formation (Jan and Jan, 2010). More specific, transcription factors, growth factors, receptor-ligand interactions, various signalling pathways, local translational machinery, cytoskeletal elements, Golgi outposts and endosomes have been identified as contributors to the organization of dendrites of individual neurons and the contribution of these dendrites in the neuronal circuitry (Jan and Jan, 2010). This study suggests that more parameters rather than only BDNF may be involved in dendritic arbor and spine formation during development.

Quantitative understanding:
Is it known how much change in the first event is needed to impact the second?
Are there known modulators of the response-response relationships?
Are there models or extrapolation approaches that help describe those relationships?
No enough data is available to address the questions above.

Taxonomic applicability:
In organotypic slice cultures derived from the ferret visual cortex application of exogenous BDNF increased the length and complexity especially of Layer IV pyramidal neurons (McAllister et al., 1995) that was also activity-dependent (McAllister et al., 1996). Several studies conducted in rodents further support that the in vitro treatment of hippocampal cultures with exogenous BDNF increases dendritic growth in developing neurons (reviewed in Zagrebelsky and Korte, 2014).

References:
Alexis M, Stranahan AM. (2011) Physiological variability in brain-derived neurotrophic factor expression predicts dendritic spine density in the mouse dentate gyrus. Neurosci Lett. 495: 60-62.
Alfano DP, Petit TL. (1982) Neonatal lead exposure alters the dendritic development of hippocampal dentate granule cells. Exp Neurol. 75: 275-288.
An JJ, Gharami K, Liao GY, Woo NH, Lau AG, Vanevski F, Torre ER, Jones KR, Feng Y, Lu B, Xu B. (2008) Distinct role of long 3' UTR BDNF mRNA in spine morphology and synaptic plasticity in hippocampal neurons. Cell 134: 175-187.
Baek DH, Park SH, Park JH, Choi Y, Park KD, Kang JW, Choi KS, Kim HS. (2011) Embryotoxicity of lead (II) acetate and aroclor 1254 using a new end point of the embryonic stem cell test. Int J Toxicol. 30: 498-509.
Baranowska-Bosiacka I, Strużyńska L, Gutowska I, Machalińska A, Kolasa A, Kłos P, Czapski GA, Kurzawski M, Prokopowicz A, Marchlewicz M, Safranow K, Machaliński B, Wiszniewska B, Chlubek D. (2013) Perinatal exposure to lead induces morphological, ultrastructural and molecular alterations in the hippocampus. Toxicology 303: 187-200.
Cohen S, Greenberg ME. (2008) Communication between the synapse and the nucleus in neuronal development, plasticity and disease. Annu Rev Cell Dev Biol. 24: 183-209.
Harvey CD, Yasuda R, Zhong H, Svoboda K. (2008) The spread of Ras activity triggered by activation of a single dendritic spine. Science. 321: 136-140.
Hiester BG, Galati DF, Salinas PC, Jones KR. (2013) Neurotrophin and Wnt signaling cooperatively regulate dendritic spine formation. Mol Cell Neurosci. 56: 115-127.
Hu F, Xu L, Liu Z-H, Ge M-M, Ruan D-Y, et al. (2014) Developmental Lead Exposure Alters Synaptogenesis through Inhibiting Canonical Wnt Pathway In Vivo and In Vitro. PLoS ONE 9(7): e101894.
Huang F, Schneider JS. (2004) Effects of lead exposure on proliferation and differentiation of neural stem cells derived from different regions of embryonic rat brain. Neurotoxicology 25: 1001–1012.
Jan YN, Jan LY (2010). Branching out: mechanisms of dendritic arborization. Nat Rev Neurosci. 11: 316-328.
Kang H, Schuman EM. (1996) A requirement for local protein synthesis in neurotrophin-induced hippocampal synaptic plasticity. Science 273: 1402-1406.
Kwon M, Fernández JR, Zegarek GF, Lo SB, Firestein BL. (2011) BDNF-promoted increases in proximal dendrites occur via CREB-dependent transcriptional regulation of cypin. J Neurosci. 31: 9735-9745.
McAllister AK, Lo DC, Katz LC. (1995) Neurotrophins regulate dendritic growth in developing visual cortex. Neuron 15: 791-803.
McAllister AK, Katz LC, Lo DC. (1996) Neurotrophin regulation of cortical dendritic growth requires activity. Neuron 17: 1057-1064.
Neal AP, Stansfield KH, Worley PF, Thompson RE, Guilarte TR. (2010) Lead exposure during synaptogenesis alters vesicular proteins and impairs vesicular release: Potential role of NMDA receptor-dependent BDNF signaling. Toxicol Sci. 116: 249-263.
Park H, Poo MM. (2013) Neurotrophin regulation of neural circuit development and function. Nat Rev Neurosci 14: 7-23.
Sala C, Piech V, Wilson NR, Passafaro M, Liu G, Sheng M. (2001) Regulation of dendritic spine morphology and synaptic function by Shank and Homer. Neuron 31: 115-130.
Schratt GM, Nigh EA, Chen WG, Hu L, Greenberg ME. (2004) BDNF regulates the translation of a select group of mRNAs by a mammalian target of rapamycin-phosphatidylinositol 3-kinase-dependent pathway during neuronal development. J Neurosci. 24: 7366-7377.
Stansfield KH, Pilsner JR, Lu Q, Wright RO, Guilarte TR. (2012) Dysregulation of BDNF-TrkB signaling in developing hippocampal neurons by Pb(2+): implications for an environmental basis of neurodevelopmental disorders. Toxicol Sci. 127: 277-295.
Tanaka JI, Horiike Y, Matsuzaki M, Miyazaki T, Ellis-Davies GCR, Kasai H. (2008) Protein synthesis and neurotrophin-dependent structural plasticity of single dendritic spines Science 319: 1683-1687.
Tyler WJ, Pozzo-Miller L. (2003) Miniature synaptic transmission and BDNF modulate dendritic spine growth and form in rat CA1 neurones. J Physiol 553: 497-509.
Verina T, Rohde CA, Guilarte TR. (2007). Environmental lead exposure during early life alters granule cell neurogenesis and morphology in the hippocampus of young adult rats. Neuroscience 145: 1037-1047.
Waterhouse EG, Xu B. (2009) New insights into the role of brain-derived neurotrophic factor in synaptic plasticity. Mol Cell Neurosci. 42: 81-89.
Yin Y, Edelman GM, Vanderklish PW. (2002) The brain-derived neurotrophic factor enhances synthesis of Arc in synaptoneurosomes. Proc Natl Acad Sci USA. 99: 2368-2373.
Zagrebelsky M, Korte M. (2014) Form follows function: BDNF and its involvement in sculpting the function and structure of synapses. Neuropharmacology. 76 PtC: 628-638.